Type: complex
Organism: Homo sapiens

Targets:
1. [this complex] up-regulates the quantity of 3',5'-cyclic GMP (small molecule) by chemical modification. PMID 10977868
2. [this complex] destabilizes IDH2 by ubiquitination; target modified by phosphorylation:Thr197. PMID 34929314

Regulator: GUCY1A2-B2
Identifier: SIGNOR-C137
Members: GUCY1B2, GUCY1A2